L-histidine biosynthesis in Nitrosomonas eutropha (strain DSM 101675 / C91 / Nm57)

Class: Amino-acid biosynthesis

Sub-pathway: L-histidine from 5-phospho-alpha-D-ribose 1-diphosphate
Step 1 of 9: ATP phosphoribosyltransferase, gene hisG (Neut_1205), UniProt Q0AGS2, EC 2.4.2.17
  1-(5-phospho-beta-D-ribosyl)-ATP + diphosphate = 5-phospho-alpha-D-ribose 1-diphosphate + ATP [RHEA:18473]
  Location: Cytoplasm
  Function: Catalyzes the condensation of ATP and 5-phosphoribose 1-diphosphate to form N'-(5'-phosphoribosyl)-ATP (PR-ATP). Has a crucial role in the pathway because the rate of histidine biosynthesis seems to be controlled primarily by regulation of HisG enzymatic activity.
  Evidence for the pathway: by sequence model
Step 1 of 9: ATP phosphoribosyltransferase regulatory subunit, gene hisZ (Neut_0966), UniProt Q0AHF6
  Location: Cytoplasm
  Function: Required for the first step of histidine biosynthesis. May allow the feedback regulation of ATP phosphoribosyltransferase activity by histidine.
  Evidence for the pathway: by sequence model
Step 2 of 9: Phosphoribosyl-ATP pyrophosphatase, gene hisE (Neut_1911), UniProt Q0AET9, EC 3.6.1.31
  1-(5-phospho-beta-D-ribosyl)-ATP + H2O = 1-(5-phospho-beta-D-ribosyl)-5'-AMP + diphosphate + H(+) [RHEA:22828]
  Location: Cytoplasm
  Evidence for the pathway: by sequence model
Step 3 of 9: Phosphoribosyl-AMP cyclohydrolase, gene hisI (Neut_1910), UniProt Q0AEU0, EC 3.5.4.19
  1-(5-phospho-beta-D-ribosyl)-5'-AMP + H2O = 1-(5-phospho-beta-D-ribosyl)-5-[(5-phospho-beta-D-ribosylamino)methylideneamino]imidazole-4-carboxamide [RHEA:20049]
  Cofactors: Mg(2+), Zn(2+)
  Location: Cytoplasm
  Evidence for the pathway: by sequence model
Step 4 of 9: 1-(5-phosphoribosyl)-5-[(5-phosphoribosylamino)methylideneamino] imidazole-4-carboxamide isomerase, gene hisA (Neut_1908), UniProt Q0AEU2, EC 5.3.1.16
  1-(5-phospho-beta-D-ribosyl)-5-[(5-phospho-beta-D-ribosylamino)methylideneamino]imidazole-4-carboxamide = 5-[(5-phospho-1-deoxy-D-ribulos-1-ylimino)methylamino]-1-(5-phospho-beta-D-ribosyl)imidazole-4-carboxamide [RHEA:15469]
  Location: Cytoplasm
  Evidence for the pathway: by sequence model
Step 5 of 9: Imidazole glycerol phosphate synthase subunit HisF, gene hisF (Neut_1909), UniProt Q0AEU1, EC 4.3.2.10
  5-[(5-phospho-1-deoxy-D-ribulos-1-ylimino)methylamino]-1-(5-phospho-beta-D-ribosyl)imidazole-4-carboxamide + L-glutamine = D-erythro-1-(imidazol-4-yl)glycerol 3-phosphate + 5-amino-1-(5-phospho-beta-D-ribosyl)imidazole-4-carboxamide + L-glutamate + H(+) [RHEA:24793]
  Location: Cytoplasm
  Evidence for the pathway: by sequence model
Step 6 of 9: Imidazoleglycerol-phosphate dehydratase, gene hisB (Neut_1906), UniProt Q0AEU4, EC 4.2.1.19
  D-erythro-1-(imidazol-4-yl)glycerol 3-phosphate = 3-(imidazol-4-yl)-2-oxopropyl phosphate + H2O [RHEA:11040]
  Location: Cytoplasm
  Evidence for the pathway: by sequence model
